palmitate biosynthesis III

Organisms with evidence: Escherichia coli str. K-12 substr. MG1655, Mycobacterium tuberculosis H37Rv, Arabidopsis thaliana, Homo sapiens, Enterococcus faecalis, Aerococcus viridans
Source: MetaCyc

Identifier: PWY-8279
Pathway class: Palmitate Biosynthesis
Linked pathways: an acetoacetyl-[acp] -> fatty acid biosynthesis initiation (type II)
Expected taxonomic range: Viridiplantae; Bacteria
Key reactions: crotonyl-[acyl-carrier protein] reductase (NADP)

Reactions in order:
1. an acetoacetyl-[acp] + NADPH + H+ => a (3R)-3-hydroxybutanoyl-[acp] + NADP+ (EC 1.1.1.100; RXN-9514)
   enzyme: acetoacetyl-[acp] reductase [Escherichia coli], encoded by fabG (b1093); inhibited by trans-5-O-caffeoyl-D-quinate, Ca2+, Mg2+, (-)-epigallocatechin-3-O-gallate; located in cytosol
   enzyme: acetoacyl-[acp] reductase [Mycobacterium tuberculosis], encoded by fas (P95029)
   enzyme: acetoacetyl-[acyl-carrier-protein]:NADPH+ oxidoreductase [Arabidopsis thaliana], encoded by AT1G24360 (At1g24360); located in chloroplast stroma
   enzyme: acetoacetyl-[acyl-carrier protein] reductase [Homo sapiens], encoded by CBR4 (Q8N4T8) + HSD17B8 (Q92506); located in mitochondrial lumen, mitochondrion
2. a (3R)-3-hydroxybutanoyl-[acp] => H2O + a (2E)-but-2-enoyl-[acp] (EC 4.2.1.59; 4.2.1.58-RXN)
   enzyme: (3R)-3-hydroxybutanoyl-[acyl-carrier protein] dehydratase [Escherichia coli], encoded by fabZ (b0180); located in cytosol
   enzyme: (3R)-3-hydroxybutanoyl-[acp] dehydratase [Homo sapiens], encoded by HTD2 (P86397); located in mitochondrion, nucleolus
   enzyme: (R)-3-hydroxybutanoyl-[acyl-carrier protein] hydro-lyase [Mycobacterium tuberculosis], encoded by fas (P95029)
3. a (2E)-but-2-enoyl-[acp] + NADPH + H+ => a butanoyl-[acp] + NADP+ (EC 1.3.1.104, 1.3.1.10, 1.3.1.39; RXN-9515)
   enzyme: (2E)-but-2-enoyl-[acp] reductase [Homo sapiens], encoded by MECR (CGI-63); located in mitochondrion, cytoplasm, nucleus
4. a butanoyl-[acp] + a malonyl-[acp] + H+ => a 3-oxohexanoyl-[acp] + CO2 + a soluble [acyl-carrier protein] (EC 2.3.1.179, 2.3.1.41; RXN-9516)
   enzyme: β-ketohexanoyl-[acp] synthase [Escherichia coli], encoded by fabB (b2323); located in cytosol
   enzyme: butyryl-[acp]:malonyl-[acyl-carrier protein] C-acyltransferase (decarboxylating) [Arabidopsis thaliana], encoded by KASI (At5g46290)
   enzyme: 3-oxo-hexanoyl-[acyl-carrier protein] synthase [Mycobacterium tuberculosis], encoded by fas (P95029)
5. a 3-oxohexanoyl-[acp] + NADPH + H+ => a (3R)-3-hydroxyhexanoyl-[acp] + NADP+ (EC 1.1.1.100; RXN-9518)
   enzyme: 3-oxotehexanoyl-[acyl-carrier protein] reductase [Homo sapiens], encoded by CBR4 (Q8N4T8) + HSD17B8 (Q92506); located in mitochondrial lumen, mitochondrion
   enzyme: (R)-3-hydroxyhexanoyl-[acp] reductase [Mycobacterium tuberculosis], encoded by fas (P95029)
   enzyme: (R)-3-hydroxyhexanoyl-[acyl-carrier-protein]:NADP+ oxidoreductase [Arabidopsis thaliana], encoded by AT1G24360 (At1g24360); located in chloroplast stroma
6. a (3R)-3-hydroxyhexanoyl-[acp] => a (2E)-hex-2-enoyl-[acp] + H2O (EC 4.2.1.59; RXN-9520)
   enzyme: (3R)-3-hydroxyhexanoyl-[acp] dehydratase [Homo sapiens], encoded by HTD2 (P86397); located in mitochondrion, nucleolus
   enzyme: (R)3-hydroxyhexanoyl-[acp]-[acyl-carrier protein]hydro-lyase (trans-hex-2-enoyl-[acyl-carrier-protein]-forming), gene not recorded (protein 3-hydroxyacyl-ACP dehydrase monomer)
   enzyme: (3R)-3-hydroxyhexanoyl-[acyl-carrier protein] dehydratase [Escherichia coli], encoded by fabZ (b0180); located in cytosol
   enzyme: (R)-3-hydroxyhexanoyl-[acp] dehydratase [Mycobacterium tuberculosis], encoded by fas (P95029)
7. a (2E)-hex-2-enoyl-[acp] + NADPH + H+ => a hexanoyl-[acp] + NADP+ (EC 1.3.1.104, 1.3.1.10, 1.3.1.39; RXN-9521)
   enzyme: (2E)-hex-2-enoyl-[acp] reductase [Homo sapiens], encoded by MECR (CGI-63); located in mitochondrion, cytoplasm, nucleus
8. a hexanoyl-[acp] + a malonyl-[acp] + H+ => a 3-oxooctanoyl-[acp] + CO2 + a soluble [acyl-carrier protein] (EC 2.3.1.179, 2.3.1.41; RXN-9523)
   enzyme: hexanoyl-[acp]:malonyl-[acyl-carrier protein] C-acyltransferase (decarboxylating) [Arabidopsis thaliana], encoded by KASI (At5g46290)
   enzyme: β-ketooctanoyl-[acp] synthase [Escherichia coli], encoded by fabB (b2323); located in cytosol
   enzyme: 3-oxo-octanoyl-[acyl-carrier protein] synthase [Mycobacterium tuberculosis], encoded by fas (P95029)
9. a 3-oxooctanoyl-[acp] + NADPH + H+ => a (3R)-3-hydroxyoctanoyl-[acp] + NADP+ (EC 1.1.1.100; RXN-9524)
   enzyme: (R)-3-hydroxyoctanoyl-[acp] reductase [Mycobacterium tuberculosis], encoded by fas (P95029)
   enzyme: (R)-3-hydroxyoctanoyl-[acyl-carrier-protein]:NADP+ oxidoreductase [Arabidopsis thaliana], encoded by AT1G24360 (At1g24360); located in chloroplast stroma
   enzyme: 3-oxooctanoyl-[acyl-carrier protein] reductase [Homo sapiens], encoded by CBR4 (Q8N4T8) + HSD17B8 (Q92506); located in mitochondrial lumen, mitochondrion
10. a (3R)-3-hydroxyoctanoyl-[acp] => a (2E)-oct-2-enoyl-[acp] + H2O (EC 4.2.1.59; 4.2.1.59-RXN)
   enzyme: (3R)-3-hydroxyoctanoyl-[acyl-carrier protein] dehydratase [Escherichia coli], encoded by fabZ (b0180); located in cytosol
   enzyme: (3R)-3-hydroxyoctanoyl-[acp] dehydratase [Homo sapiens], encoded by HTD2 (P86397); located in mitochondrion, nucleolus
   enzyme: 3-hydroxyoctanoyl-[acp] dehydratase [Mycobacterium tuberculosis], encoded by fas (P95029)
   enzyme: (R)3-hydroxyoctanoyl-[acp]-[acyl-carrier protein]hydro-lyase (trans-oct-2-enoyl-[acyl-carrier-protein]-forming), gene not recorded (protein 3-hydroxyacyl-ACP dehydrase monomer)
11. a (2E)-oct-2-enoyl-[acp] + NADPH + H+ => an octanoyl-[acp] + NADP+ (EC 1.3.1.104, 1.3.1.10, 1.3.1.39; RXN-9526)
   enzyme: (2E)-oct-2-enoyl-[acp] reductase [Homo sapiens], encoded by MECR (CGI-63); located in mitochondrion, cytoplasm, nucleus
12. an octanoyl-[acp] + a malonyl-[acp] + H+ => a 3-oxodecanoyl-[acp] + CO2 + a soluble [acyl-carrier protein] (EC 2.3.1.179, 2.3.1.41; RXN-9527)
   enzyme: β-ketodecanoyl-[acp] synthase [Escherichia coli], encoded by fabB (b2323); located in cytosol
   enzyme: octanoyl-[acp]:malonyl-[acyl-carrier protein] C-acyltransferase (decarboxylating) [Arabidopsis thaliana], encoded by KASI (At5g46290)
   enzyme: 3-oxo-decanoyl-[acyl-carrier protein] synthase [Mycobacterium tuberculosis], encoded by fas (P95029)
13. a 3-oxodecanoyl-[acp] + NADPH + H+ => a (3R)-3-hydroxydecanoyl-[acp] + NADP+ (EC 1.1.1.100; RXN-9528)
   enzyme: 3-oxodecanoyl-[acyl-carrier protein] reductase [Homo sapiens], encoded by CBR4 (Q8N4T8) + HSD17B8 (Q92506); located in mitochondrial lumen, mitochondrion
   enzyme: (R)-3-hydroxydecanoyl-[acp] reductase [Mycobacterium tuberculosis], encoded by fas (P95029)
   enzyme: (R)-3-hydroxydecanoyl-[acyl-carrier-protein]:NADP+ oxidoreductase [Arabidopsis thaliana], encoded by AT1G24360 (At1g24360); located in chloroplast stroma
14. a (3R)-3-hydroxydecanoyl-[acp] => a (2E)-dec-2-enoyl-[acp] + H2O (EC 4.2.1.59; RXN-9655)
   enzyme: (R)-3-hydroxydecanoyl-[acp] dehydratase [Mycobacterium tuberculosis], encoded by fas (P95029)
   enzyme: (3R)-3-hydroxydecanoyl-[acyl-carrier protein] dehydratase [Escherichia coli], encoded by fabZ (b0180); located in cytosol
   enzyme: 3-hydroxydecanoyl-[acp] dehydrase [Escherichia coli], encoded by fabA (b0954); located in cytosol
   enzyme: (3R)-3-hydroxydecanoyl-[acp] dehydratase [Homo sapiens], encoded by HTD2 (P86397); located in mitochondrion, nucleolus
   enzyme: (3R)-3-hydroxydecanoyl-[acp] dehydratase [Enterococcus faecalis], encoded by fabN (EF_0284)
15. a (2E)-dec-2-enoyl-[acp] + NADPH + H+ => a decanoyl-[acp] + NADP+ (EC 1.3.1.104, 1.3.1.10, 1.3.1.39; RXN-9530)
   enzyme: (2E)-dec-2-enoyl-[acp] reductase [Homo sapiens], encoded by MECR (CGI-63); located in mitochondrion, cytoplasm, nucleus
16. a decanoyl-[acp] + a malonyl-[acp] + H+ => a 3-oxododecanoyl-[acp] + CO2 + a soluble [acyl-carrier protein] (EC 2.3.1.179, 2.3.1.41; RXN-9531)
   enzyme: β-ketododecanoyl-[acp] synthase [Escherichia coli], encoded by fabB (b2323); located in cytosol
   enzyme: decanoyl-[acp]:malonyl-[acyl-carrier protein] C-acyltransferase (decarboxylating) [Arabidopsis thaliana], encoded by KASI (At5g46290)
   enzyme: 3-oxo-dodecanoyl-[acyl-carrier protein] synthase [Mycobacterium tuberculosis], encoded by fas (P95029)
17. a 3-oxododecanoyl-[acp] + NADPH + H+ => a (3R)-3-hydroxydodecanoyl-[acp] + NADP+ (EC 1.1.1.100; RXN-9532)
   enzyme: (R)-3-hydroxydodecanoyl-[acp] reductase [Mycobacterium tuberculosis], encoded by fas (P95029)
   enzyme: (R)-3-hydroxydodecanoyl-[acyl-carrier-protein]:NADP+ oxidoreductase [Arabidopsis thaliana], encoded by AT1G24360 (At1g24360); located in chloroplast stroma
   enzyme: 3-oxododecanoyl-[acyl-carrier protein] reductase [Homo sapiens], encoded by CBR4 (Q8N4T8) + HSD17B8 (Q92506); located in mitochondrial lumen, mitochondrion
18. a (3R)-3-hydroxydodecanoyl-[acp] => a (2E)-dodec-2-enoyl-[acp] + H2O (EC 4.2.1.59; RXN-9533)
   enzyme: (R)-3-hydroxydodecanoyl-[acp] dehydratase [Mycobacterium tuberculosis], encoded by fas (P95029)
   enzyme: (3R)-3-hydroxydodecanoyl-[acyl-carrier protein] dehydratase [Escherichia coli], encoded by fabZ (b0180); located in cytosol
   enzyme: (3R)-3-hydroxydodecanoyl dehydratase [Aerococcus viridans], encoded by fabQ (D4YGY2)
   enzyme: (3R)-3-hydroxydodecanoyl-[acp] dehydratase [Homo sapiens], encoded by HTD2 (P86397); located in mitochondrion, nucleolus
   enzyme: (R)3-hydroxydodecanoyl-[acp]-[acyl-carrier protein]hydro-lyase (trans-dodeca-2-enoyl-[acyl-carrier-protein]-forming), gene not recorded (protein 3-hydroxyacyl-ACP dehydrase monomer)
19. a (2E)-dodec-2-enoyl-[acp] + NADPH + H+ => a dodecanoyl-[acp] + NADP+ (EC 1.3.1.104, 1.3.1.10, 1.3.1.39; RXN-9534)
   enzyme: (2E)-dodec-2-enoyl-[acp] reductase [Homo sapiens], encoded by MECR (CGI-63); located in mitochondrion, cytoplasm, nucleus
20. a dodecanoyl-[acp] + a malonyl-[acp] + H+ => a 3-oxotetradecanoyl-[acp] + CO2 + a soluble [acyl-carrier protein] (EC 2.3.1.41, 2.3.1.179; RXN-9535)
   enzyme: a dodecanoyl-[acp]:malonyl-[acyl-carrier protein] C-acyltransferase (decarboxylating) [Arabidopsis thaliana], encoded by KASI (At5g46290)
   enzyme: β-ketomeristoyl-[acp] synthase [Escherichia coli], encoded by fabB (b2323); located in cytosol
   enzyme: a dodecanoyl-[acp]:malonyl-[acyl-carrier protein] C-acyltransferase (decarboxylating) [Mycobacterium tuberculosis], encoded by fas (P95029)
21. a 3-oxotetradecanoyl-[acp] + NADPH + H+ => a (3R)-3-hydroxytetradecanoyl-[acp] + NADP+ (EC 1.1.1.100; RXN-9536)
   enzyme: (R)-3-hydroxymyristoyl-[acp] reductase [Mycobacterium tuberculosis], encoded by fas (P95029)
   enzyme: (R)-3-hydroxymyristoyl-[acyl-carrier-protein]:NADP+ oxidoreductase [Arabidopsis thaliana], encoded by AT1G24360 (At1g24360); located in chloroplast stroma
   enzyme: 3-oxotetradecanoyl-[acyl-carrier protein] reductase [Homo sapiens], encoded by CBR4 (Q8N4T8) + HSD17B8 (Q92506); located in mitochondrial lumen, mitochondrion
22. a (3R)-3-hydroxytetradecanoyl-[acp] => a (2E)-tetradec-2-enoyl-[acp] + H2O (EC 4.2.1.59; RXN-9537)
   enzyme: (R)3-hydroxymyristoyl-[acp]-[acyl-carrier protein]hydro-lyase (trans-tetradeca-2-enoyl-[acyl-carrier-protein]-forming), gene not recorded (protein 3-hydroxyacyl-ACP dehydrase monomer)
   enzyme: (3R)-3-hydroxytetradecanoyl-[acp] dehydratase [Homo sapiens], encoded by HTD2 (P86397); located in mitochondrion, nucleolus
   enzyme: (R)-3-hydroxymyristoyl-[acp] dehydratase [Mycobacterium tuberculosis], encoded by fas (P95029)
   enzyme: (3R)-3-hydroxymyristoyl-[acyl-carrier protein] dehydratase [Escherichia coli], encoded by fabZ (b0180); located in cytosol
23. a (2E)-tetradec-2-enoyl-[acp] + NADPH + H+ => a myristoyl-[acp] + NADP+ (EC 1.3.1.104, 1.3.1.10, 1.3.1.39; RXN-9538)
   enzyme: (2E)-tetradec-2-enoyl-[acp] reductase [Homo sapiens], encoded by MECR (CGI-63); located in mitochondrion, cytoplasm, nucleus
24. a myristoyl-[acp] + a malonyl-[acp] + H+ => a 3-oxohexadecanoyl-[acp] + CO2 + a soluble [acyl-carrier protein] (EC 2.3.1.179, 2.3.1.41; RXN-9539)
   enzyme: β-ketopalmityl-[acp] synthase [Escherichia coli], encoded by fabB (b2323); located in cytosol
   enzyme: myristoyl-[acyl-carrier protein]:malonyl-[acyl-carrier protein] C-acyltransferase (decarboxylating) [Arabidopsis thaliana], encoded by KASI (At5g46290)
   enzyme: 3-oxo-palmitoyl-[acyl-carrier protein] synthase [Mycobacterium tuberculosis], encoded by fas (P95029)
25. a 3-oxohexadecanoyl-[acp] + NADPH + H+ => a (3R)-3-hydroxyhexadecanoyl-[acp] + NADP+ (EC 1.1.1.100; RXN-9540)
   enzyme: (R)-3-hydroxypalmitoyl-[acyl-carrier-protein]:NADP+ oxidoreductase [Arabidopsis thaliana], encoded by AT1G24360 (At1g24360); located in chloroplast stroma
   enzyme: (R)-3-hydroxypalmitoyl-[acp] reductase [Mycobacterium tuberculosis], encoded by fas (P95029)
26. a (3R)-3-hydroxyhexadecanoyl-[acp] => H2O + a (2E)-hexadec-2-enoyl-[acp] (EC 4.2.1.59; 4.2.1.61-RXN)
   enzyme: 3-hydroxypalmitoyl-[acp] dehydratase [Mycobacterium tuberculosis], encoded by fas (P95029)
   enzyme: (3R)-3-hydroxypalmitoyl-[acyl-carrier protein] dehydratase [Escherichia coli], encoded by fabZ (b0180); located in cytosol
27. a (2E)-hexadec-2-enoyl-[acp] + NADPH + H+ => a palmitoyl-[acp] + NADP+ (EC 1.3.1.104, 1.3.1.10, 1.3.1.39; RXN-9542)
   enzyme: trans hexadecenoyl-[acp] reductase (NADPH, B-specific), gene not recorded
28. a palmitoyl-[acp] + H2O => palmitate + a soluble [acyl-carrier protein] + H+ (EC 3.1.2.14; RXN-9549)
   enzyme: acyl-[acp] thioesterase (fatty acyl-[acyl-carrier-protein] hydrolase FatB), gene not recorded
29. palmitate + coenzyme A + ATP => palmitoyl-CoA + diphosphate + AMP (EC 6.2.1.3; RXN-9623)
   enzyme: palmitate:CoA ligase (AMP-forming) [Homo sapiens], encoded by ACSL1 (P33121)
   enzyme: palmitate-CoA ligase [Homo sapiens], encoded by SLC27A2 (O14975); located in peroxisomal membrane, endoplasmic reticulum, peroxisomal lumen

Genes (15): fabG, fas, AT1G24360, CBR4, HSD17B8, fabZ, HTD2, MECR, fabB, KASI, fabA, fabN, fabQ, ACSL1, SLC27A2
